# NR6A1 (nuclear receptor subfamily 6 group A member 1)

Organism: Homo sapiens
Source: CollecTRI2
Regulator class: DNA-binding transcription factor
Content: signed links from curated resources and from text mining of abstracts (ExTRI2); counts in brackets are statements of an increase or a decrease

Activated targets (5):
- DDX25 (DEAD-box helicase 25): ExTRI2; PMID 26484580
- FGF8 (fibroblast growth factor 8): ExTRI2; PMID 16530751
- HCRT (hypocretin neuropeptide precursor): ExTRI2 (2 up, 0 down); PMID 21056546
- MAP2 (microtubule associated protein 2): ExTRI2; PMID 33034957
- WNT1 (Wnt family member 1): ExTRI2; PMID 16530751

Repressed targets (19):
- BMP15 (bone morphogenetic protein 15): ExTRI2, GEREDB, NTNU Curated (0 up, 5 down); PMID 19164181, 12912906, 15994320
- CCND1 (cyclin D1): ExTRI2 (4 up, 2 down); PMID 24578347
- CDH1 (cadherin 1): ExTRI2; PMID 33034957
- CPT1A (carnitine palmitoyltransferase 1A): ExTRI2; PMID 31315616
- CR1 (complement C3b/C4b receptor 1 (Knops blood group)): ExTRI2; PMID 29057499
- CRIPTO (cripto, EGF-CFC family member): NTNU Curated; PMID 16954206
- CRIPTO3 (cripto, EGF-CFC family member 3): ExTRI2; PMID 16954206
- DPPA3 (developmental pluripotency associated 3): ExTRI2; PMID 16166633
- FGF4 (fibroblast growth factor 4): ExTRI2; PMID 16166633
- GDF9 (growth differentiation factor 9): ExTRI2, GEREDB, NTNU Curated (0 up, 5 down); PMID 19164181, 12912906, 15994320
- INSR (insulin receptor): ExTRI2; PMID 31315616
- NANOG (Nanog homeobox): ExTRI2 (0 up, 4 down); PMID 23762465, 16166633
- POU5F1 (POU class 5 homeobox 1): ExTRI2, NTNU Curated (0 up, 58 down); PMID 11702949, 16166633, 17030610, 21608077, 24029702, 19228964, 29057499, 11578963 and 9 more
- PPARD (peroxisome proliferator activated receptor delta): ExTRI2, NTNU Curated (0 up, 8 down); PMID 18330480
- PRM1 (protamine 1): ExTRI2, NTNU Curated (0 up, 2 down); PMID 15236322, 9669523
- PRM2 (protamine 2): ExTRI2, GOA, NTNU Curated (1 up, 2 down); PMID 9099702, 15236322, 9669523
- RIPK3 (receptor interacting serine/threonine kinase 3): ExTRI2 (1 up, 1 down); PMID 35543488
- SOX2 (SRY-box transcription factor 2): ExTRI2; PMID 16166633
- SPP1 (secreted phosphoprotein 1): ExTRI2 (0 up, 2 down); PMID 26546462

Targets with no sign in the literature, given a negative sign by the database's default rules (7):
- GC (GC vitamin D binding protein): ExTRI2; PMID 26484580
- MOS (MOS proto-oncogene, serine/threonine kinase): ExTRI2, GEREDB; PMID 14648874
- TRAF1 (TNF receptor associated factor 1): ExTRI2; PMID 24952347
- MBD2 (methyl-CpG binding domain protein 2): ExTRI2; PMID 23052207
- MBD3 (methyl-CpG binding domain protein 3): ExTRI2; PMID 23052207
- INHBA (inhibin subunit beta A): ExTRI2; PMID 30154665
- OXT (oxytocin/neurophysin I prepropeptide): TFactS
